BioModels MODEL1112100000: Jönsson2005_WUSCHELexpression_ShootApicalMeristem (part 1 of 29)

Publication: PMID 15961462

This is a Systems Biology Markup Language (SBML) file, generated by MathSBML 2.5.13 (4 May 2006) 13-May-2006 20:05:11.205513. SBML is a form of XML, and most XML files will not display properly in an internet browser. To view the contents of an XML file use the "Page Source" or equivalent button on you browser.

Compartments: meristem (size 5129.86); Cell 1 (size 23.5506); Cell 2 (size 20.3193); Cell 3 (size 20.3203); Cell 4 (size 22.6038); Cell 5 (size 14.5572); Cell 6 (size 25.4522); Cell 7 (size 13.6774); Cell 8 (size 20.9155); Cell 9 (size 19.8779); Cell 10 (size 40.2006); Cell 11 (size 15.4344); Cell 12 (size 24.6973); Cell 13 (size 21.5759); Cell 14 (size 17.2012); Cell 15 (size 32.4641); Cell 16 (size 21.0269); Cell 17 (size 21.3573); Cell 18 (size 15.7024); Cell 19 (size 41.1391); Cell 20 (size 35.1291); Cell 21 (size 25.7119); Cell 22 (size 13.5297); Cell 23 (size 18.8418); Cell 24 (size 8.51332); Cell 25 (size 12.657); Cell 26 (size 12.6345); Cell 27 (size 13.024); Cell 28 (size 22.7283); Cell 29 (size 18.6952); Cell 30 (size 22.2847); Cell 31 (size 13.9311); Cell 32 (size 16.1842); Cell 33 (size 13.5135); Cell 34 (size 15.5734); Cell 35 (size 20.4475); Cell 36 (size 22.9034); Cell 37 (size 22.5496); Cell 38 (size 14.1166); Cell 39 (size 29.515); Cell 40 (size 18.828); Cell 41 (size 12.8051); Cell 42 (size 18.1622); Cell 43 (size 23.9603); Cell 44 (size 17.7456); Cell 45 (size 20.3412); Cell 46 (size 17.9108); Cell 47 (size 11.7815); Cell 48 (size 15.0562); Cell 49 (size 14.0184); Cell 50 (size 21.8847); Cell 51 (size 13.7664); Cell 52 (size 11.0075); Cell 53 (size 26.8675); Cell 54 (size 29.4548); Cell 55 (size 14.996); Cell 56 (size 14.1272); Cell 57 (size 20.9733); Cell 58 (size 21.5683); Cell 59 (size 25.0076); Cell 60 (size 22.3035); Cell 61 (size 17.2524); Cell 62 (size 6.96064); Cell 63 (size 13.412); Cell 64 (size 20.4143); Cell 65 (size 27.075); Cell 66 (size 12.2584); Cell 67 (size 9.62642); Cell 68 (size 9.98688); Cell 69 (size 11.5407); Cell 70 (size 23.4149); Cell 71 (size 11.732); Cell 72 (size 15.9369); Cell 73 (size 14.3481); Cell 74 (size 20.5287); Cell 75 (size 22.2819); Cell 76 (size 19.1989); Cell 77 (size 20.8783); Cell 78 (size 26.2714); Cell 79 (size 12.3511); Cell 80 (size 15.4652); Cell 81 (size 11.2453); Cell 82 (size 25.626); Cell 83 (size 26.3915); Cell 84 (size 18.3999); Cell 85 (size 9.62878); Cell 86 (size 12.4479); Cell 87 (size 22.322); Cell 88 (size 15.5892); Cell 89 (size 15.2349); Cell 90 (size 20.2851); Cell 91 (size 10.2891); Cell 92 (size 15.2); Cell 93 (size 16.5865); Cell 94 (size 14.4447); Cell 95 (size 21.9641); Cell 96 (size 23.8453); Cell 97 (size 23.2784); Cell 98 (size 10.6643); Cell 99 (size 14.3629); Cell 100 (size 22.5774); Cell 101 (size 16.0128); Cell 102 (size 16.1574); Cell 103 (size 17.4396); Cell 104 (size 15.3331); Cell 105 (size 13.3344); Cell 106 (size 11.9555); Cell 107 (size 26.749); Cell 108 (size 12.2404); Cell 109 (size 18.1839); Cell 110 (size 13.346); Cell 111 (size 16.3224); Cell 112 (size 21.4895); Cell 113 (size 26.7331); Cell 114 (size 23.3421); Cell 115 (size 19.1047); Cell 116 (size 20.3362); Cell 117 (size 23.0293); Cell 118 (size 16.2524); Cell 119 (size 14.4102); Cell 120 (size 16.8905); Cell 121 (size 17.4489); Cell 122 (size 27.3479); Cell 123 (size 28.2101); Cell 124 (size 20.6334); Cell 125 (size 28.7075); Cell 126 (size 12.941); Cell 127 (size 12.3691); Cell 128 (size 9.66204); Cell 129 (size 15.1035); Cell 130 (size 14.9952); Cell 131 (size 23.1451); Cell 132 (size 30.3347); Cell 133 (size 12.1158); Cell 134 (size 20.3836); Cell 135 (size 17.7786); Cell 136 (size 15.9933); Cell 137 (size 20.1681); Cell 138 (size 20.8587); Cell 139 (size 16.8622); Cell 140 (size 19.9448); Cell 141 (size 26.4537); Cell 142 (size 12.5175); Cell 143 (size 17.1228); Cell 144 (size 21.2511); Cell 145 (size 42.6778); Cell 146 (size 12.2607); Cell 147 (size 16.7385); Cell 148 (size 20.89); Cell 149 (size 21.8601); Cell 150 (size 26.9295); Cell 151 (size 14.1104); Cell 152 (size 25.175); Cell 153 (size 23.394); Cell 154 (size 25.9575); Cell 155 (size 22.086); Cell 156 (size 15.7249); Cell 157 (size 12.635); Cell 158 (size 17.0954); Cell 159 (size 16.0649); Cell 160 (size 24.5098); Cell 161 (size 26.8719); Cell 162 (size 27.0155); Cell 163 (size 19.2763); Cell 164 (size 43.0872); Cell 165 (size 18.7552); Cell 166 (size 15.8021); Cell 167 (size 10.9159); Cell 168 (size 11.2564); Cell 169 (size 16.0722); Cell 170 (size 19.0895); Cell 171 (size 23.4348); Cell 172 (size 19.252); Cell 173 (size 17.8769); Cell 174 (size 10.6574); Cell 175 (size 23.2258); Cell 176 (size 27.031); Cell 177 (size 15.4424); Cell 178 (size 25.2076); Cell 179 (size 14.0858); Cell 180 (size 19.844); Cell 181 (size 17.8372); Cell 182 (size 23.6131); Cell 183 (size 16.2533); Cell 184 (size 18.4898); Cell 185 (size 21.8257); Cell 186 (size 20.4197); Cell 187 (size 15.0261); Cell 188 (size 49.7447); Cell 189 (size 15.357); Cell 190 (size 30.0136); Cell 191 (size 15.9724); Cell 192 (size 10.4383); Cell 193 (size 9.95183); Cell 194 (size 12.5921); Cell 195 (size 19.0687); Cell 196 (size 18.8234); Cell 197 (size 23.6245); Cell 198 (size 26.9194); Cell 199 (size 23.5204); Cell 200 (size 23.9207); Cell 201 (size 42.8006); Cell 202 (size 16.7334); Cell 203 (size 25.5814); Cell 204 (size 17.1306); Cell 205 (size 24.6981); Cell 206 (size 18.4175); Cell 207 (size 19.513); Cell 208 (size 25.7209); Cell 209 (size 25.2674); Cell 210 (size 20.2551); Cell 211 (size 23.8796); Cell 212 (size 21.7417); Cell 213 (size 22.0915); Cell 214 (size 22.0654); Cell 215 (size 43.9212); Cell 216 (size 33.4305); Cell 217 (size 19.1037); Cell 218 (size 35.8212); Cell 219 (size 30.5303); Cell 220 (size 20.5928); Cell 221 (size 28.5694); Cell 222 (size 12.1184); Cell 223 (size 17.8942); Cell 224 (size 14.4005); Cell 225 (size 33.2023); Cell 226 (size 26.8139); Cell 227 (size 23.2102); Cell 228 (size 32.7523); Cell 229 (size 24.0267); Cell 230 (size 24.437); Cell 231 (size 23.3552); Cell 232 (size 16.7114); Cell 233 (size 15.753); Cell 234 (size 36.9827); Cell 235 (size 17.5694); Cell 236 (size 15.3801); Cell 237 (size 29.5599); Cell 238 (size 17.1079); Cell 239 (size 26.1111); Cell 240 (size 17.4255); Cell 241 (size 17.3333); Cell 242 (size 28.8214); Cell 243 (size 11.2911); Cell 244 (size 28.5726); Cell 245 (size 28.5206); Cell 246 (size 20.2191); Cell 247 (size 19.6377); Cell 248 (size 23.9674); Cell 249 (size 25.4208); Cell 250 (size 28.173); Cell 251 (size 27.0567); Cell 252 (size 28.7473); Cell 253 (size 24.2531)

Species
- Brusselator Variable A in Cell 1 [Cell 1]: symbol A_1; initial 0
- Brusselator Variable A in Cell 2 [Cell 2]: symbol A_2; initial 0
- Brusselator Variable A in Cell 3 [Cell 3]: symbol A_3; initial 0
- Brusselator Variable A in Cell 4 [Cell 4]: symbol A_4; initial 0
- Brusselator Variable A in Cell 5 [Cell 5]: symbol A_5; initial 0
- Brusselator Variable A in Cell 6 [Cell 6]: symbol A_6; initial 0
- Brusselator Variable A in Cell 7 [Cell 7]: symbol A_7; initial 0
- Brusselator Variable A in Cell 8 [Cell 8]: symbol A_8; initial 0
- Brusselator Variable A in Cell 9 [Cell 9]: symbol A_9; initial 0
- Brusselator Variable A in Cell 10 [Cell 10]: symbol A_10; initial 0
- Brusselator Variable A in Cell 11 [Cell 11]: symbol A_11; initial 0
- Brusselator Variable A in Cell 12 [Cell 12]: symbol A_12; initial 0
- Brusselator Variable A in Cell 13 [Cell 13]: symbol A_13; initial 0
- Brusselator Variable A in Cell 14 [Cell 14]: symbol A_14; initial 0
- Brusselator Variable A in Cell 15 [Cell 15]: symbol A_15; initial 0
- Brusselator Variable A in Cell 16 [Cell 16]: symbol A_16; initial 0
- Brusselator Variable A in Cell 17 [Cell 17]: symbol A_17; initial 0
- Brusselator Variable A in Cell 18 [Cell 18]: symbol A_18; initial 0
- Brusselator Variable A in Cell 19 [Cell 19]: symbol A_19; initial 0
- Brusselator Variable A in Cell 20 [Cell 20]: symbol A_20; initial 0
- Brusselator Variable A in Cell 21 [Cell 21]: symbol A_21; initial 0
- Brusselator Variable A in Cell 22 [Cell 22]: symbol A_22; initial 0
- Brusselator Variable A in Cell 23 [Cell 23]: symbol A_23; initial 0
- Brusselator Variable A in Cell 24 [Cell 24]: symbol A_24; initial 0
- Brusselator Variable A in Cell 25 [Cell 25]: symbol A_25; initial 0
- Brusselator Variable A in Cell 26 [Cell 26]: symbol A_26; initial 0
- Brusselator Variable A in Cell 27 [Cell 27]: symbol A_27; initial 0
- Brusselator Variable A in Cell 28 [Cell 28]: symbol A_28; initial 0
- Brusselator Variable A in Cell 29 [Cell 29]: symbol A_29; initial 0
- Brusselator Variable A in Cell 30 [Cell 30]: symbol A_30; initial 0
- Brusselator Variable A in Cell 31 [Cell 31]: symbol A_31; initial 0
- Brusselator Variable A in Cell 32 [Cell 32]: symbol A_32; initial 0
- Brusselator Variable A in Cell 33 [Cell 33]: symbol A_33; initial 0
- Brusselator Variable A in Cell 34 [Cell 34]: symbol A_34; initial 0
- Brusselator Variable A in Cell 35 [Cell 35]: symbol A_35; initial 0
- Brusselator Variable A in Cell 36 [Cell 36]: symbol A_36; initial 0
- Brusselator Variable A in Cell 37 [Cell 37]: symbol A_37; initial 0
- Brusselator Variable A in Cell 38 [Cell 38]: symbol A_38; initial 0
- Brusselator Variable A in Cell 39 [Cell 39]: symbol A_39; initial 0
- Brusselator Variable A in Cell 40 [Cell 40]: symbol A_40; initial 0
- Brusselator Variable A in Cell 41 [Cell 41]: symbol A_41; initial 0
- Brusselator Variable A in Cell 42 [Cell 42]: symbol A_42; initial 0
- Brusselator Variable A in Cell 43 [Cell 43]: symbol A_43; initial 0
- Brusselator Variable A in Cell 44 [Cell 44]: symbol A_44; initial 0
- Brusselator Variable A in Cell 45 [Cell 45]: symbol A_45; initial 0
- Brusselator Variable A in Cell 46 [Cell 46]: symbol A_46; initial 0
- Brusselator Variable A in Cell 47 [Cell 47]: symbol A_47; initial 0
- Brusselator Variable A in Cell 48 [Cell 48]: symbol A_48; initial 0
- Brusselator Variable A in Cell 49 [Cell 49]: symbol A_49; initial 0
- Brusselator Variable A in Cell 50 [Cell 50]: symbol A_50; initial 0
- Brusselator Variable A in Cell 51 [Cell 51]: symbol A_51; initial 0
- Brusselator Variable A in Cell 52 [Cell 52]: symbol A_52; initial 0
- Brusselator Variable A in Cell 53 [Cell 53]: symbol A_53; initial 0
- Brusselator Variable A in Cell 54 [Cell 54]: symbol A_54; initial 0
- Brusselator Variable A in Cell 55 [Cell 55]: symbol A_55; initial 0
- Brusselator Variable A in Cell 56 [Cell 56]: symbol A_56; initial 0
- Brusselator Variable A in Cell 57 [Cell 57]: symbol A_57; initial 0
- Brusselator Variable A in Cell 58 [Cell 58]: symbol A_58; initial 0
- Brusselator Variable A in Cell 59 [Cell 59]: symbol A_59; initial 0
- Brusselator Variable A in Cell 60 [Cell 60]: symbol A_60; initial 0
- Brusselator Variable A in Cell 61 [Cell 61]: symbol A_61; initial 0
- Brusselator Variable A in Cell 62 [Cell 62]: symbol A_62; initial 0
- Brusselator Variable A in Cell 63 [Cell 63]: symbol A_63; initial 0
- Brusselator Variable A in Cell 64 [Cell 64]: symbol A_64; initial 0
- Brusselator Variable A in Cell 65 [Cell 65]: symbol A_65; initial 0
- Brusselator Variable A in Cell 66 [Cell 66]: symbol A_66; initial 0
- Brusselator Variable A in Cell 67 [Cell 67]: symbol A_67; initial 0
- Brusselator Variable A in Cell 68 [Cell 68]: symbol A_68; initial 0
- Brusselator Variable A in Cell 69 [Cell 69]: symbol A_69; initial 0
- Brusselator Variable A in Cell 70 [Cell 70]: symbol A_70; initial 0
- Brusselator Variable A in Cell 71 [Cell 71]: symbol A_71; initial 0
- Brusselator Variable A in Cell 72 [Cell 72]: symbol A_72; initial 0
- Brusselator Variable A in Cell 73 [Cell 73]: symbol A_73; initial 0
- Brusselator Variable A in Cell 74 [Cell 74]: symbol A_74; initial 0
- Brusselator Variable A in Cell 75 [Cell 75]: symbol A_75; initial 0
- Brusselator Variable A in Cell 76 [Cell 76]: symbol A_76; initial 0
- Brusselator Variable A in Cell 77 [Cell 77]: symbol A_77; initial 0
- Brusselator Variable A in Cell 78 [Cell 78]: symbol A_78; initial 0
- Brusselator Variable A in Cell 79 [Cell 79]: symbol A_79; initial 0
- Brusselator Variable A in Cell 80 [Cell 80]: symbol A_80; initial 0
- Brusselator Variable A in Cell 81 [Cell 81]: symbol A_81; initial 0
- Brusselator Variable A in Cell 82 [Cell 82]: symbol A_82; initial 0
- Brusselator Variable A in Cell 83 [Cell 83]: symbol A_83; initial 0
- Brusselator Variable A in Cell 84 [Cell 84]: symbol A_84; initial 0
- Brusselator Variable A in Cell 85 [Cell 85]: symbol A_85; initial 0
- Brusselator Variable A in Cell 86 [Cell 86]: symbol A_86; initial 0
- Brusselator Variable A in Cell 87 [Cell 87]: symbol A_87; initial 0
- Brusselator Variable A in Cell 88 [Cell 88]: symbol A_88; initial 0
- Brusselator Variable A in Cell 89 [Cell 89]: symbol A_89; initial 0
- Brusselator Variable A in Cell 90 [Cell 90]: symbol A_90; initial 0
- Brusselator Variable A in Cell 91 [Cell 91]: symbol A_91; initial 0
- Brusselator Variable A in Cell 92 [Cell 92]: symbol A_92; initial 0
- Brusselator Variable A in Cell 93 [Cell 93]: symbol A_93; initial 0
- Brusselator Variable A in Cell 94 [Cell 94]: symbol A_94; initial 0
- Brusselator Variable A in Cell 95 [Cell 95]: symbol A_95; initial 0
- Brusselator Variable A in Cell 96 [Cell 96]: symbol A_96; initial 0
- Brusselator Variable A in Cell 97 [Cell 97]: symbol A_97; initial 0
- Brusselator Variable A in Cell 98 [Cell 98]: symbol A_98; initial 0
- Brusselator Variable A in Cell 99 [Cell 99]: symbol A_99; initial 0
- Brusselator Variable A in Cell 100 [Cell 100]: symbol A_100; initial 0
- Brusselator Variable A in Cell 101 [Cell 101]: symbol A_101; initial 0
- Brusselator Variable A in Cell 102 [Cell 102]: symbol A_102; initial 0
- Brusselator Variable A in Cell 103 [Cell 103]: symbol A_103; initial 0
- Brusselator Variable A in Cell 104 [Cell 104]: symbol A_104; initial 0
- Brusselator Variable A in Cell 105 [Cell 105]: symbol A_105; initial 0
- Brusselator Variable A in Cell 106 [Cell 106]: symbol A_106; initial 0
- Brusselator Variable A in Cell 107 [Cell 107]: symbol A_107; initial 0
- Brusselator Variable A in Cell 108 [Cell 108]: symbol A_108; initial 0
- Brusselator Variable A in Cell 109 [Cell 109]: symbol A_109; initial 0
- Brusselator Variable A in Cell 110 [Cell 110]: symbol A_110; initial 0
- Brusselator Variable A in Cell 111 [Cell 111]: symbol A_111; initial 0
- Brusselator Variable A in Cell 112 [Cell 112]: symbol A_112; initial 0
- Brusselator Variable A in Cell 113 [Cell 113]: symbol A_113; initial 0
- Brusselator Variable A in Cell 114 [Cell 114]: symbol A_114; initial 0
- Brusselator Variable A in Cell 115 [Cell 115]: symbol A_115; initial 0
- Brusselator Variable A in Cell 116 [Cell 116]: symbol A_116; initial 0
- Brusselator Variable A in Cell 117 [Cell 117]: symbol A_117; initial 0
- Brusselator Variable A in Cell 118 [Cell 118]: symbol A_118; initial 0
- Brusselator Variable A in Cell 119 [Cell 119]: symbol A_119; initial 0
- Brusselator Variable A in Cell 120 [Cell 120]: symbol A_120; initial 0
- Brusselator Variable A in Cell 121 [Cell 121]: symbol A_121; initial 0
- Brusselator Variable A in Cell 122 [Cell 122]: symbol A_122; initial 0
- Brusselator Variable A in Cell 123 [Cell 123]: symbol A_123; initial 0
- Brusselator Variable A in Cell 124 [Cell 124]: symbol A_124; initial 0
- Brusselator Variable A in Cell 125 [Cell 125]: symbol A_125; initial 0
- Brusselator Variable A in Cell 126 [Cell 126]: symbol A_126; initial 0
- Brusselator Variable A in Cell 127 [Cell 127]: symbol A_127; initial 0
- Brusselator Variable A in Cell 128 [Cell 128]: symbol A_128; initial 0
- Brusselator Variable A in Cell 129 [Cell 129]: symbol A_129; initial 0
- Brusselator Variable A in Cell 130 [Cell 130]: symbol A_130; initial 0
- Brusselator Variable A in Cell 131 [Cell 131]: symbol A_131; initial 0
- Brusselator Variable A in Cell 132 [Cell 132]: symbol A_132; initial 0
- Brusselator Variable A in Cell 133 [Cell 133]: symbol A_133; initial 0
- Brusselator Variable A in Cell 134 [Cell 134]: symbol A_134; initial 0
- Brusselator Variable A in Cell 135 [Cell 135]: symbol A_135; initial 0
- Brusselator Variable A in Cell 136 [Cell 136]: symbol A_136; initial 0
- Brusselator Variable A in Cell 137 [Cell 137]: symbol A_137; initial 0
- Brusselator Variable A in Cell 138 [Cell 138]: symbol A_138; initial 0
- Brusselator Variable A in Cell 139 [Cell 139]: symbol A_139; initial 0
- Brusselator Variable A in Cell 140 [Cell 140]: symbol A_140; initial 0
- Brusselator Variable A in Cell 141 [Cell 141]: symbol A_141; initial 0
- Brusselator Variable A in Cell 142 [Cell 142]: symbol A_142; initial 0
- Brusselator Variable A in Cell 143 [Cell 143]: symbol A_143; initial 0
- Brusselator Variable A in Cell 144 [Cell 144]: symbol A_144; initial 0
- Brusselator Variable A in Cell 145 [Cell 145]: symbol A_145; initial 0
- Brusselator Variable A in Cell 146 [Cell 146]: symbol A_146; initial 0
- Brusselator Variable A in Cell 147 [Cell 147]: symbol A_147; initial 0
- Brusselator Variable A in Cell 148 [Cell 148]: symbol A_148; initial 0
- Brusselator Variable A in Cell 149 [Cell 149]: symbol A_149; initial 0
- Brusselator Variable A in Cell 150 [Cell 150]: symbol A_150; initial 0
- Brusselator Variable A in Cell 151 [Cell 151]: symbol A_151; initial 0
- Brusselator Variable A in Cell 152 [Cell 152]: symbol A_152; initial 0
- Brusselator Variable A in Cell 153 [Cell 153]: symbol A_153; initial 0
- Brusselator Variable A in Cell 154 [Cell 154]: symbol A_154; initial 0
- Brusselator Variable A in Cell 155 [Cell 155]: symbol A_155; initial 0
- Brusselator Variable A in Cell 156 [Cell 156]: symbol A_156; initial 0
- Brusselator Variable A in Cell 157 [Cell 157]: symbol A_157; initial 0
- Brusselator Variable A in Cell 158 [Cell 158]: symbol A_158; initial 0
- Brusselator Variable A in Cell 159 [Cell 159]: symbol A_159; initial 0
- Brusselator Variable A in Cell 160 [Cell 160]: symbol A_160; initial 0
- Brusselator Variable A in Cell 161 [Cell 161]: symbol A_161; initial 0
- Brusselator Variable A in Cell 162 [Cell 162]: symbol A_162; initial 0
- Brusselator Variable A in Cell 163 [Cell 163]: symbol A_163; initial 0
- Brusselator Variable A in Cell 164 [Cell 164]: symbol A_164; initial 0
- Brusselator Variable A in Cell 165 [Cell 165]: symbol A_165; initial 0
- Brusselator Variable A in Cell 166 [Cell 166]: symbol A_166; initial 0
- Brusselator Variable A in Cell 167 [Cell 167]: symbol A_167; initial 0
- Brusselator Variable A in Cell 168 [Cell 168]: symbol A_168; initial 0
- Brusselator Variable A in Cell 169 [Cell 169]: symbol A_169; initial 0
- Brusselator Variable A in Cell 170 [Cell 170]: symbol A_170; initial 0
- Brusselator Variable A in Cell 171 [Cell 171]: symbol A_171; initial 0
- Brusselator Variable A in Cell 172 [Cell 172]: symbol A_172; initial 0
- Brusselator Variable A in Cell 173 [Cell 173]: symbol A_173; initial 0
- Brusselator Variable A in Cell 174 [Cell 174]: symbol A_174; initial 0
- Brusselator Variable A in Cell 175 [Cell 175]: symbol A_175; initial 0
- Brusselator Variable A in Cell 176 [Cell 176]: symbol A_176; initial 0
- Brusselator Variable A in Cell 177 [Cell 177]: symbol A_177; initial 0
- Brusselator Variable A in Cell 178 [Cell 178]: symbol A_178; initial 0
- Brusselator Variable A in Cell 179 [Cell 179]: symbol A_179; initial 0
- Brusselator Variable A in Cell 180 [Cell 180]: symbol A_180; initial 0
- Brusselator Variable A in Cell 181 [Cell 181]: symbol A_181; initial 0
- Brusselator Variable A in Cell 182 [Cell 182]: symbol A_182; initial 0
- Brusselator Variable A in Cell 183 [Cell 183]: symbol A_183; initial 0
- Brusselator Variable A in Cell 184 [Cell 184]: symbol A_184; initial 0
- Brusselator Variable A in Cell 185 [Cell 185]: symbol A_185; initial 0
- Brusselator Variable A in Cell 186 [Cell 186]: symbol A_186; initial 0
- Brusselator Variable A in Cell 187 [Cell 187]: symbol A_187; initial 0
- Brusselator Variable A in Cell 188 [Cell 188]: symbol A_188; initial 0
- Brusselator Variable A in Cell 189 [Cell 189]: symbol A_189; initial 0
- Brusselator Variable A in Cell 190 [Cell 190]: symbol A_190; initial 0
- Brusselator Variable A in Cell 191 [Cell 191]: symbol A_191; initial 0
- Brusselator Variable A in Cell 192 [Cell 192]: symbol A_192; initial 0
- Brusselator Variable A in Cell 193 [Cell 193]: symbol A_193; initial 0
- Brusselator Variable A in Cell 194 [Cell 194]: symbol A_194; initial 0
- Brusselator Variable A in Cell 195 [Cell 195]: symbol A_195; initial 0
- Brusselator Variable A in Cell 196 [Cell 196]: symbol A_196; initial 0
- Brusselator Variable A in Cell 197 [Cell 197]: symbol A_197; initial 0
- Brusselator Variable A in Cell 198 [Cell 198]: symbol A_198; initial 0
- Brusselator Variable A in Cell 199 [Cell 199]: symbol A_199; initial 0
- Brusselator Variable A in Cell 200 [Cell 200]: symbol A_200; initial 0
- Brusselator Variable A in Cell 201 [Cell 201]: symbol A_201; initial 0
- Brusselator Variable A in Cell 202 [Cell 202]: symbol A_202; initial 0
- Brusselator Variable A in Cell 203 [Cell 203]: symbol A_203; initial 0
- Brusselator Variable A in Cell 204 [Cell 204]: symbol A_204; initial 0
- Brusselator Variable A in Cell 205 [Cell 205]: symbol A_205; initial 0
- Brusselator Variable A in Cell 206 [Cell 206]: symbol A_206; initial 0
- Brusselator Variable A in Cell 207 [Cell 207]: symbol A_207; initial 0
- Brusselator Variable A in Cell 208 [Cell 208]: symbol A_208; initial 0
- Brusselator Variable A in Cell 209 [Cell 209]: symbol A_209; initial 0
- Brusselator Variable A in Cell 210 [Cell 210]: symbol A_210; initial 0
- Brusselator Variable A in Cell 211 [Cell 211]: symbol A_211; initial 0
- Brusselator Variable A in Cell 212 [Cell 212]: symbol A_212; initial 0
- Brusselator Variable A in Cell 213 [Cell 213]: symbol A_213; initial 0
- Brusselator Variable A in Cell 214 [Cell 214]: symbol A_214; initial 0
- Brusselator Variable A in Cell 215 [Cell 215]: symbol A_215; initial 0
- Brusselator Variable A in Cell 216 [Cell 216]: symbol A_216; initial 0
- Brusselator Variable A in Cell 217 [Cell 217]: symbol A_217; initial 0
- Brusselator Variable A in Cell 218 [Cell 218]: symbol A_218; initial 0
- Brusselator Variable A in Cell 219 [Cell 219]: symbol A_219; initial 0
- Brusselator Variable A in Cell 220 [Cell 220]: symbol A_220; initial 0
- Brusselator Variable A in Cell 221 [Cell 221]: symbol A_221; initial 0
- Brusselator Variable A in Cell 222 [Cell 222]: symbol A_222; initial 0
- Brusselator Variable A in Cell 223 [Cell 223]: symbol A_223; initial 0
- Brusselator Variable A in Cell 224 [Cell 224]: symbol A_224; initial 0
- Brusselator Variable A in Cell 225 [Cell 225]: symbol A_225; initial 0
- Brusselator Variable A in Cell 226 [Cell 226]: symbol A_226; initial 0
- Brusselator Variable A in Cell 227 [Cell 227]: symbol A_227; initial 0
- Brusselator Variable A in Cell 228 [Cell 228]: symbol A_228; initial 0
- Brusselator Variable A in Cell 229 [Cell 229]: symbol A_229; initial 0
- Brusselator Variable A in Cell 230 [Cell 230]: symbol A_230; initial 0
- Brusselator Variable A in Cell 231 [Cell 231]: symbol A_231; initial 0
- Brusselator Variable A in Cell 232 [Cell 232]: symbol A_232; initial 0
- Brusselator Variable A in Cell 233 [Cell 233]: symbol A_233; initial 0
- Brusselator Variable A in Cell 234 [Cell 234]: symbol A_234; initial 0
- Brusselator Variable A in Cell 235 [Cell 235]: symbol A_235; initial 0
- Brusselator Variable A in Cell 236 [Cell 236]: symbol A_236; initial 0
- Brusselator Variable A in Cell 237 [Cell 237]: symbol A_237; initial 0
- Brusselator Variable A in Cell 238 [Cell 238]: symbol A_238; initial 0
- Brusselator Variable A in Cell 239 [Cell 239]: symbol A_239; initial 0
- Brusselator Variable A in Cell 240 [Cell 240]: symbol A_240; initial 0
- Brusselator Variable A in Cell 241 [Cell 241]: symbol A_241; initial 0
- Brusselator Variable A in Cell 242 [Cell 242]: symbol A_242; initial 0
- Brusselator Variable A in Cell 243 [Cell 243]: symbol A_243; initial 0
- Brusselator Variable A in Cell 244 [Cell 244]: symbol A_244; initial 0
- Brusselator Variable A in Cell 245 [Cell 245]: symbol A_245; initial 0
- Brusselator Variable A in Cell 246 [Cell 246]: symbol A_246; initial 0
- Brusselator Variable A in Cell 247 [Cell 247]: symbol A_247; initial 0
- Brusselator Variable A in Cell 248 [Cell 248]: symbol A_248; initial 0
- Brusselator Variable A in Cell 249 [Cell 249]: symbol A_249; initial 0
- Brusselator Variable A in Cell 250 [Cell 250]: symbol A_250; initial 0
- Brusselator Variable A in Cell 251 [Cell 251]: symbol A_251; initial 0
- Brusselator Variable A in Cell 252 [Cell 252]: symbol A_252; initial 0
- Brusselator Variable A in Cell 253 [Cell 253]: symbol A_253; initial 0
- Brusselator Variable B in Cell 1 [Cell 1]: symbol B_1; initial 0
- Brusselator Variable B in Cell 2 [Cell 2]: symbol B_2; initial 0
- Brusselator Variable B in Cell 3 [Cell 3]: symbol B_3; initial 0
- Brusselator Variable B in Cell 4 [Cell 4]: symbol B_4; initial 0
- Brusselator Variable B in Cell 5 [Cell 5]: symbol B_5; initial 0
- Brusselator Variable B in Cell 6 [Cell 6]: symbol B_6; initial 0
- Brusselator Variable B in Cell 7 [Cell 7]: symbol B_7; initial 0
- Brusselator Variable B in Cell 8 [Cell 8]: symbol B_8; initial 0
- Brusselator Variable B in Cell 9 [Cell 9]: symbol B_9; initial 0
- Brusselator Variable B in Cell 10 [Cell 10]: symbol B_10; initial 0
- Brusselator Variable B in Cell 11 [Cell 11]: symbol B_11; initial 0
- Brusselator Variable B in Cell 12 [Cell 12]: symbol B_12; initial 0
- Brusselator Variable B in Cell 13 [Cell 13]: symbol B_13; initial 0
- Brusselator Variable B in Cell 14 [Cell 14]: symbol B_14; initial 0
- Brusselator Variable B in Cell 15 [Cell 15]: symbol B_15; initial 0
- Brusselator Variable B in Cell 16 [Cell 16]: symbol B_16; initial 0
- Brusselator Variable B in Cell 17 [Cell 17]: symbol B_17; initial 0
- Brusselator Variable B in Cell 18 [Cell 18]: symbol B_18; initial 0
- Brusselator Variable B in Cell 19 [Cell 19]: symbol B_19; initial 0
- Brusselator Variable B in Cell 20 [Cell 20]: symbol B_20; initial 0
- Brusselator Variable B in Cell 21 [Cell 21]: symbol B_21; initial 0
- Brusselator Variable B in Cell 22 [Cell 22]: symbol B_22; initial 0
- Brusselator Variable B in Cell 23 [Cell 23]: symbol B_23; initial 0
- Brusselator Variable B in Cell 24 [Cell 24]: symbol B_24; initial 0
- Brusselator Variable B in Cell 25 [Cell 25]: symbol B_25; initial 0
- Brusselator Variable B in Cell 26 [Cell 26]: symbol B_26; initial 0
- Brusselator Variable B in Cell 27 [Cell 27]: symbol B_27; initial 0
- Brusselator Variable B in Cell 28 [Cell 28]: symbol B_28; initial 0
- Brusselator Variable B in Cell 29 [Cell 29]: symbol B_29; initial 0
- Brusselator Variable B in Cell 30 [Cell 30]: symbol B_30; initial 0
- Brusselator Variable B in Cell 31 [Cell 31]: symbol B_31; initial 0
- Brusselator Variable B in Cell 32 [Cell 32]: symbol B_32; initial 0
- Brusselator Variable B in Cell 33 [Cell 33]: symbol B_33; initial 0
- Brusselator Variable B in Cell 34 [Cell 34]: symbol B_34; initial 0
- Brusselator Variable B in Cell 35 [Cell 35]: symbol B_35; initial 0
- Brusselator Variable B in Cell 36 [Cell 36]: symbol B_36; initial 0
- Brusselator Variable B in Cell 37 [Cell 37]: symbol B_37; initial 0
- Brusselator Variable B in Cell 38 [Cell 38]: symbol B_38; initial 0
- Brusselator Variable B in Cell 39 [Cell 39]: symbol B_39; initial 0
- Brusselator Variable B in Cell 40 [Cell 40]: symbol B_40; initial 0
- Brusselator Variable B in Cell 41 [Cell 41]: symbol B_41; initial 0
- Brusselator Variable B in Cell 42 [Cell 42]: symbol B_42; initial 0
- Brusselator Variable B in Cell 43 [Cell 43]: symbol B_43; initial 0
- Brusselator Variable B in Cell 44 [Cell 44]: symbol B_44; initial 0
- Brusselator Variable B in Cell 45 [Cell 45]: symbol B_45; initial 0
- Brusselator Variable B in Cell 46 [Cell 46]: symbol B_46; initial 0
- Brusselator Variable B in Cell 47 [Cell 47]: symbol B_47; initial 0
- Brusselator Variable B in Cell 48 [Cell 48]: symbol B_48; initial 0
- Brusselator Variable B in Cell 49 [Cell 49]: symbol B_49; initial 0
- Brusselator Variable B in Cell 50 [Cell 50]: symbol B_50; initial 0
- Brusselator Variable B in Cell 51 [Cell 51]: symbol B_51; initial 0
- Brusselator Variable B in Cell 52 [Cell 52]: symbol B_52; initial 0
- Brusselator Variable B in Cell 53 [Cell 53]: symbol B_53; initial 0
- Brusselator Variable B in Cell 54 [Cell 54]: symbol B_54; initial 0
- Brusselator Variable B in Cell 55 [Cell 55]: symbol B_55; initial 0
- Brusselator Variable B in Cell 56 [Cell 56]: symbol B_56; initial 0
- Brusselator Variable B in Cell 57 [Cell 57]: symbol B_57; initial 0
- Brusselator Variable B in Cell 58 [Cell 58]: symbol B_58; initial 0
- Brusselator Variable B in Cell 59 [Cell 59]: symbol B_59; initial 0
- Brusselator Variable B in Cell 60 [Cell 60]: symbol B_60; initial 0
- Brusselator Variable B in Cell 61 [Cell 61]: symbol B_61; initial 0
- Brusselator Variable B in Cell 62 [Cell 62]: symbol B_62; initial 0
- Brusselator Variable B in Cell 63 [Cell 63]: symbol B_63; initial 0
- Brusselator Variable B in Cell 64 [Cell 64]: symbol B_64; initial 0
- Brusselator Variable B in Cell 65 [Cell 65]: symbol B_65; initial 0
- Brusselator Variable B in Cell 66 [Cell 66]: symbol B_66; initial 0
- Brusselator Variable B in Cell 67 [Cell 67]: symbol B_67; initial 0
- Brusselator Variable B in Cell 68 [Cell 68]: symbol B_68; initial 0
- Brusselator Variable B in Cell 69 [Cell 69]: symbol B_69; initial 0
- Brusselator Variable B in Cell 70 [Cell 70]: symbol B_70; initial 0
- Brusselator Variable B in Cell 71 [Cell 71]: symbol B_71; initial 0
- Brusselator Variable B in Cell 72 [Cell 72]: symbol B_72; initial 0
- Brusselator Variable B in Cell 73 [Cell 73]: symbol B_73; initial 0
- Brusselator Variable B in Cell 74 [Cell 74]: symbol B_74; initial 0
- Brusselator Variable B in Cell 75 [Cell 75]: symbol B_75; initial 0
- Brusselator Variable B in Cell 76 [Cell 76]: symbol B_76; initial 0